NosO, Pyridine synthase (MITE MITE0000254; uniprot C6FX54, genpept ACR48344.1)

Organism: Streptomyces actuosus
Cluster: nosiheptide (MIBiG BGC0000610)
Full leader peptide presumably needed for substrate recognition by NosO.

Reaction 1: cyclization. Introduction of 23-membered main macrocyclic ring system in nosiheptide via a formal [4+2] cycloaddition reaction, with removal of leader peptide.
  C=C(NC(=O)C(=C)NC(=O)c1csc(C(=C)NC(=O)c2csc(C3CSC(=O)c4[nH]c5cccc(c5c4C)COC(=O)CCC(NC(=O)c4csc(C(=CC)NC(=O)C(NC(=O)c5csc(C(=C)NC(=O)C(C)NC(=O)C(CO)NC(=O)C(CCSC)NC(=O)C(NC(=O)C(CCCCN)NC(=O)C(C)NC(=O)C(NC(=O)C(NC(=O)C(CCC(=O)O)NC(=O)C(CO)NC(=O)C(CC(=O)O)NC(=O)C(CCC(=O)O)NC(=O)C(CC(C)C)NC(=O)C(CCCNC(=N)N)NC(=O)C(CO)NC(=O)C(CCC(=O)O)NC(=O)C(CC(=O)O)NC(=O)C(CC(C)C)NC(=O)C(Cc6ccccc6)NC(=O)C(CCC(=O)O)NC(=O)C(CO)NC(=O)C(NC(=O)C(CCC(=O)O)NC(=O)C(CC(C)C)NC(=O)C(C)NC(=O)C(CC(=O)O)NC(=O)C(NC(=O)C(CC(=O)O)NC(=O)C(CC(C)C)NC(=O)C(CC(=O)O)NC(=O)C(CO)NC(=O)C(CC(C)C)NC(=O)C(Cc6c[nH]cn6)NC(=O)C(C)NC(=O)C(C)NC(=O)C(CC(=O)O)NC(=O)C(N)CCSC)C(C)CC)C(C)CC)C(C)C)C(C)C)C(C)C)n5)C(C)O)n4)c4nc(cs4)C(=O)N3)n2)n1)C(=O)O => C=C(NC(=O)C(=C)NC(=O)c1csc(-c2ccc3c(n2)-c2csc(n2)C2CSC(=O)c4[nH]c5cccc(c5c4C)COC(=O)CCC(NC(=O)c4csc(n4)C(=CC)NC(=O)C(C(C)O)NC(=O)c4csc-3n4)c3nc(cs3)C(=O)N2)n1)C(=O)O (Introduction of main ring system by pyridine introduction in the nascent nosiheptide precursor peptide.) [intermediate]
  reaction SMARTS: [#6:1]=[#6:2](-[#6:85](-[#8:87])=[#8:86])-[#7:3]-[#6:4](-[#6:6](-[#7:8]-[#6:9](-[#6:11]1:[#7:84]:[#6:14](-[#6:15](-[#7:17]-[#6:18](-[#6:20]2:[#7:83]:[#6:23](-[#6:24]3-[#7:82]-[#6:80](=[#8:81])-[#6:77]4:[#6:78]:[#16:79]:[#6:75](:[#7:76]:4)-[#6:45](-[#7:46]-[#6:47](-[#6:49]4:[#7:74]:[#6:52](-[#6:53](-[#7:56]-[#6:57](-[#6:59](-[#6:71](-[#8:73])-[#6:72])-[#7:60]-[#6:61](-[#6:63]5:[#7:70]:[#6:66](-[#6:67](-[#7:69]-[#6](-[#6](-[#7]-[#6](-[#6](-[#7]-[#6](-[#6](-[#7]-[#6](-[#6](-[#6](-[#6])-[#6])-[#7]-[#6](-[#6](-[#7]-[#6](-[#6](-[#7]-[#6](-[#6](-[#6](-[#6])-[#6])-[#7]-[#6](-[#6](-[#6](-[#6])-[#6])-[#7]-[#6](-[#6](-[#7]-[#6](-[#6](-[#7]-[#6](-[#6](-[#7]-[#6](-[#6](-[#7]-[#6](-[#6](-[#7]-[#6](-[#6](-[#7]-[#6](-[#6](-[#7]-[#6](-[#6](-[#7]-[#6](-[#6](-[#7]-[#6](-[#6](-[#7]-[#6](-[#6](-[#7]-[#6](-[#6](-[#7]-[#6](-[#6](-[#7]-[#6](-[#6](-[#6](-[#6]-[#6])-[#6])-[#7]-[#6](-[#6](-[#7]-[#6](-[#6](-[#7]-[#6](-[#6](-[#7]-[#6](-[#6](-[#7]-[#6](-[#6](-[#6](-[#6]-[#6])-[#6])-[#7]-[#6](-[#6](-[#7]-[#6](-[#6](-[#7]-[#6](-[#6](-[#7]-[#6](-[#6](-[#7]-[#6](-[#6](-[#7]-[#6](-[#6](-[#7]-[#6](-[#6](-[#7]-[#6](-[#6](-[#7]-[#6](-[#6](-[#7]-[#6](-[#6](-[#6]-[#6]-[#16]-[#6])-[#7])=[#8])-[#6]-[#6](-[#8])=[#8])=[#8])-[#6])=[#8])-[#6])=[#8])-[#6]-[#6]6:[#7]:[#6]:[n&H1]:[#6]:6)=[#8])-[#6]-[#6](-[#6])-[#6])=[#8])-[#6]-[#8])=[#8])-[#6]-[#6](-[#8])=[#8])=[#8])-[#6]-[#6](-[#6])-[#6])=[#8])-[#6]-[#6](-[#8])=[#8])=[#8])=[#8])-[#6]-[#6](-[#8])=[#8])=[#8])-[#6])=[#8])-[#6]-[#6](-[#6])-[#6])=[#8])-[#6]-[#6]-[#6](-[#8])=[#8])=[#8])=[#8])-[#6]-[#8])=[#8])-[#6]-[#6]-[#6](-[#8])=[#8])=[#8])-[#6]-[#6]6:[#6]:[#6]:[#6]:[#6]:[#6]:6)=[#8])-[#6]-[#6](-[#6])-[#6])=[#8])-[#6]-[#6](-[#8])=[#8])=[#8])-[#6]-[#6]-[#6](-[#8])=[#8])=[#8])-[#6]-[#8])=[#8])-[#6]-[#6]-[#6]-[#7]-[#6](-[#7])=[#7])=[#8])-[#6]-[#6](-[#6])-[#6])=[#8])-[#6]-[#6]-[#6](-[#8])=[#8])=[#8])-[#6]-[#6](-[#8])=[#8])=[#8])-[#6]-[#8])=[#8])-[#6]-[#6]-[#6](-[#8])=[#8])=[#8])=[#8])=[#8])-[#6])=[#8])-[#6]-[#6]-[#6]-[#6]-[#7])=[#8])=[#8])-[#6]-[#6]-[#16]-[#6])=[#8])-[#6]-[#8])=[#8])-[#6])=[#8])=[#6:68]):[#16:65]:[#6:64]:5)=[#8:62])=[#8:58])=[#6:54]-[#6:55]):[#16:51]:[#6:50]:4)=[#8:48])-[#6:44]-[#6:43]-[#6:41](=[#8:42])-[#8:40]-[#6:39]-[#6:35]4:[#6:36]5:[#6:37](-[#6:38]):[#6:29](:[n&H1:30]:[#6:31]:5:[#6:32]:[#6:33]:[#6:34]:4)-[#6:27](=[#8:28])-[#16:26]-[#6:25]-3):[#16:22]:[#6:21]:2)=[#8:19])=[#6:16]):[#16:13]:[#6:12]:1)=[#8:10])=[#6:7])=[#8:5]>>[#6:1]=[#6:2](-[#6:85](-[#8:87])=[#8:86])-[#7:3]-[#6:4](-[#6:6](-[#7:8]-[#6:9](-[#6:11]1:[#7:84]:[#6:14](-[#6:15]2:[#7:17]:[#6:18]3-[#6:20]4:[#7:83]:[#6:23](-[#6:24]5-[#7:82]-[#6:80](=[#8:81])-[#6:77]6:[#6:78]:[#16:79]:[#6:75](:[#7:76]:6)-[#6:45](-[#7:46]-[#6:47](-[#6:49]6:[#7:74]:[#6:52](-[#6:53](-[#7:56]-[#6:57](-[#6:59](-[#6:71](-[#8:73])-[#6:72])-[#7:60]-[#6:61](-[#6:63]7:[#7:70]:[#6:66](-[#6:67]:3:[#6:68]:[#6:16]:2):[#16:65]:[#6:64]:7)=[#8:62])=[#8:58])=[#6:54]-[#6:55]):[#16:51]:[#6:50]:6)=[#8:48])-[#6:44]-[#6:43]-[#6:41](=[#8:42])-[#8:40]-[#6:39]-[#6:35]2:[#6:36]3:[#6:37](-[#6:38]):[#6:29](:[n&H1:30]:[#6:31]:3:[#6:32]:[#6:33]:[#6:34]:2)-[#6:27](=[#8:28])-[#16:26]-[#6:25]-5):[#16:22]:[#6:21]:4):[#16:13]:[#6:12]:1)=[#8:10])=[#6:7])=[#8:5]
  evidence: Heterologous expression, In vitro assay, Knock-out studies; doi:10.1021/jacs.5c03922

References: doi:10.1021/jacs.5c03922, doi:10.1021/cb900133x